Relations of Homo sapiens MIR6887 in Comparative Toxicogenomics Database, through Pathway Commons

MIR6887 is affected by aflatoxin B1 [PMID 30157460]; benzo[e]pyrene [PMID 30157460]; methapyrilene [PMID 30157460].